Beta-alanine metabolism in Saccharomyces cerevisiae S288C
Subsystem of OptFlux repository model iIN800, a genome-scale metabolic model of Saccharomyces cerevisiae S288C. It holds 2 reactions and 1 gene.

- NAD(+)_C21H27N7O14P2 + 4-aminobutanal_C4H9NO => gamma-aminobutyrate_C4H9NO2 + NADH_C21H29N7O14P2 in the mitochondria. Aldehyde dehydrogenase, mitochondrial 1 (EC 1.2.1.3), no gene assigned.
- (S)-lactaldehyde_C3H6O2 + NAD(+)_C21H27N7O14P2 <=> (S)-lactate_C3H6O3 + NADH_C21H29N7O14P2 in the mitochondria. Aldehyde dehydrogenase 5, mitochondrial (EC 1.2.1.3), encoded by ALD5 [YER073W].